(Kdo)2-lipid A biosynthesis (E. coli)

Organism: Escherichia coli K-12 MG1655
Source: EcoCyc 27.1

Reaction steps:
1. a dodecanoyl-[acp] + α-Kdo-(2->4)-α-Kdo-(2->6)-lipid IVA => α-Kdo-(2->4)-α-Kdo-(2->6)-(lauroyl)-lipid IVA + a holo-[acyl-carrier protein] (EC 2.3.1.241; LAUROYLACYLTRAN-RXN)
   enzyme: lauroyl acyltransferase, encoded by lpxL (b1054); inhibited by lauroyl-CoA; Km α-Kdo-(2->4)-α-Kdo-(2->6)-lipid IVA 15 µM, a dodecanoyl-[acp] 7 µM; evidence: experimental, PMID 18656959
2. a myristoyl-[acp] + α-Kdo-(2->4)-α-Kdo-(2->6)-(lauroyl)-lipid IVA => α-D-Kdo-(2→4)-α-D-Kdo-(2→6)-lipid A + a holo-[acyl-carrier protein] (EC 2.3.1.243; MYRISTOYLACYLTRAN-RXN)
   enzyme: myristoyl-acyl carrier protein-dependent acyltransferase, encoded by lpxM (b1855); evidence: experimental, PMID 9099672

Genes (3): lpxL, lpxM, acpP

Identifier: KDO-LIPASYN-PWY
Pathway class: Kdo-lipid A biosynthesis
Part of: superpathway of Kdo2-lipid A biosynthesis
Linked pathways: α-D-Kdo-(2→4)-α-D-Kdo-(2→6)-lipid A -> lipid A-core biosynthesis (E. coli K-12); α-Kdo-(2->4)-α-Kdo-(2->6)-lipid IVA -> Kdo transfer to lipid IVA (E. coli)
Evidence: experimental

Summary:
The outer surface of the outer membranes of gram-negative bacteria is made up of lipopolysaccharides (LPS), which are immunogenic glycolipids. LPS consists of the core, lipid A and O-antigen polymer. (KDO)2-lipid A biosynthesis I pathway plays an important role in lipid A biosynthesis. Lipid A is the hydrophobic anchor of LPS and is normally found glycosylated with two 3-deoxy-D-manno-octulosonic acid (KDO) residues. Laurate and myristate residues are incorporated into the distal unit of lipid A. Lauroyl acyltransferase, encoded by lpxL, is a KDO-dependent lauroyltransferase. Myristoyl-acyl carrier protein (ACP)-dependent acyltransferase, encoded by lpxM, functions after laurate has been added to KDO2-lipid IVA. [PMID 8662613, 2203778, 9099672]
